# FCGR3B
Organism: Homo sapiens
Identifier: O75015
Protein name: Low affinity immunoglobulin gamma Fc region receptor III-B

Regulation collected from pathway and interaction resources:
- IGHG1+IGLC1 complex acts on FCGR3B [Cellinker, ICELLNET; PMID 10917521]
- IL6 (Interleukin-6) acts on FCGR3B [Cellinker, Wojtowicz2020; PMID 32822567]
- Signalling regulators without a cited paper, each activates FCGR3B: HCK, IGHV4-38-2, IGHV4-39 [KEGG]; SRC [KEGG-MEDICUS]
- FOXP3 (Forkhead box protein P3) regulates transcription of FCGR3B [HTRIdb; PMID 20554955]
- GATA4 (Transcription factor GATA-4) induces transcription of FCGR3B [TRRUST, DoRothEA confidence D; PMID 15153544]
- YY1 (Transcriptional repressor protein YY1) induces transcription of FCGR3B [TRRUST, DoRothEA confidence D; PMID 15153544]
- ZNF140 (Zinc finger protein 140) represses transcription of FCGR3B [GOA, SIGNOR; PMID 11470777]
- ZNF91 (Zinc finger protein 91) represses transcription of FCGR3B [SIGNOR; PMID 11470777]
- Small molecules without a cited paper, each acts on FCGR3B: 126941, 31703, 5426, 5755, 6253 [CancerDrugsDB]
- Binding partners, no direction known: CD247 [KEGG, Wang]; FCER1G [KEGG, Wang]; IGHG1 [HINT, HPRD; PMID 10917521, 11297532]

Intercellular roles and location: adhesion, cell adhesion, cell surface, extracellular, intracellular, plasma membrane, plasma membrane peripheral, plasma membrane transmembrane, receptor, secreted, transmembrane
NetPath pathways: Receptor activator of nuclear factor kappa-B ligand (RANKL)